TRNA modification in Cereibacter sphaeroides (strain ATCC 17023 / DSM 158 / JCM 6121 / CCUG 31486 / LMG 2827 / NBRC 12203 / NCIMB 8253 / ATH 2.4.1.) (Rhodobacter sphaeroides)

Class: tRNA modification

Member: tRNA-cytidine(32) 2-sulfurtransferase, gene ttcA (RHOS4_26780), UniProt Q3IYY8, EC 2.8.1.-
  cytidine(32) in tRNA + S-sulfanyl-L-cysteinyl-[cysteine desulfurase] + AH2 + ATP => 2-thiocytidine(32) in tRNA + L-cysteinyl-[cysteine desulfurase] + A + AMP + diphosphate + H(+) [RHEA:57048]
  Cofactors: Mg(2+), [4Fe-4S] cluster
  Location: Cytoplasm
  Function: Catalyzes the ATP-dependent 2-thiolation of cytidine in position 32 of tRNA, to form 2-thiocytidine (s(2)C32). The sulfur atoms are provided by the cysteine/cysteine desulfurase (IscS) system.
  Evidence for the pathway: by sequence model
